ARHGEF3 (Rho guanine nucleotide exchange factor (GEF) 3)
Signalling relations curated in SPIKE. Organism: Homo sapiens.

Member of: ARHGEFs (family)